LPS O-antigen biosynthesis in Caulobacter vibrioides (strain ATCC 19089 / CIP 103742 / CB 15) (Caulobacter crescentus)

Class: Bacterial outer membrane biogenesis

Member: GDP-perosamine synthase, gene per (CC_1012), UniProt Q9A9H3, EC 2.6.1.102
  GDP-alpha-D-perosamine + 2-oxoglutarate = GDP-4-dehydro-alpha-D-rhamnose + L-glutamate [RHEA:36779] PMID:18247575, PMID:18795799
  Cofactors: pyridoxal 5'-phosphate
  Function: Catalyzes the synthesis of GDP-perosamine from GDP-4-keto-6-deoxy-D-mannose and L-glutamate. Can use only L-glutamate as amino donor. In vitro, can also use GDP-4-keto-3,6-dideoxymannose to produce GDP-3-deoxyperosamine. Involved in the formation of S-LPS, which is required for attachment of the protein S-layer to the outer membrane surface.
  Evidence for the pathway: experimental (PMID:11390676)
